guanosine in U6 snRNA + S-adenosyl-L-methionine = N(2)-methylguanosine in U6 snRNA + S-adenosyl-L-homocysteine + H(+)
Rhea reaction RHEA:83423

Participants:
- guanosine in U6 snRNA: GENERIC:20128; reactive part GMP residue (CHEBI:74269)
- S-adenosyl-L-methionine [S-adenosyl-L-methionine zwitterion]: CHEBI:59789; formula C15H23N6O5S, charge 1; SMILES C[S+](CC[C@H]([NH3+])C(=O)[O-])C[C@H]1O[C@@H](n2cnc3c(N)ncnc32)[C@H](O)[C@@H]1O
- N(2)-methylguanosine in U6 snRNA: GENERIC:20129; reactive part N(2)-methylguanosine 5'-monophosphate residue (CHEBI:74481)
- S-adenosyl-L-homocysteine [S-adenosyl-L-homocysteine zwitterion]: CHEBI:57856; formula C14H20N6O5S, charge 0; SMILES Nc1ncnc2c1ncn2[C@@H]1O[C@H](CSCC[C@H]([NH3+])C(=O)[O-])[C@@H](O)[C@H]1O
- H(+) [hydron]: CHEBI:15378; formula H, charge 1; SMILES [H+]
Reaction SMILES (left to right): *O[C@H]1[C@@H](O)[C@H](N2C=NC3=C2N=C(N)NC3=O)O[C@@H]1COP(*)(=O)[O-].C[S+](CC[C@H]([NH3+])C(=O)[O-])C[C@H]1O[C@@H](N2C=NC3=C2N=CN=C3N)[C@H](O)[C@@H]1O>>*O[C@H]1[C@@H](O)[C@H](N2C=NC3=C2N=C(NC)NC3=O)O[C@@H]1COP(*)(=O)[O-].NC1=NC=NC2=C1N=CN2[C@@H]1O[C@H](CSCC[C@H]([NH3+])C(=O)[O-])[C@@H](O)[C@H]1O.[H+]
Status: approved, chemically balanced.
Gene Ontology function: GO:0160230 U6 snRNA (guanine-N(2))-methyltransferase activity

Enzymes curated in Swiss-Prot (3 proteins, 3 organisms):
- Homo sapiens (Human): THUMPD2, U6 snRNA (guanine-N(2))-methyltransferase THUMPD2 (Q9BTF0; physiological direction left-to-right; experimental; PMID:37283053)
- Bos taurus (Bovine): THUMPD2, U6 snRNA (guanine-N(2))-methyltransferase THUMPD2 (E1B8U2; physiological direction left-to-right; by similarity)
- Mus musculus (Mouse): Thumpd2, U6 snRNA (guanine-N(2))-methyltransferase THUMPD2 (Q9CZB3; physiological direction left-to-right; by similarity)

Literature: PMID:37283053
